L-ascorbate degradation IV

Organisms with evidence: Vitis vinifera
Source: PlantCyc 17.0

Identifier: PWY-6704
Pathway class: L-Ascorbate Degradation
Expected taxonomic range: Viridiplantae
References: PMID 16567629

Summary:
L-tartrate is found in many plants, particularly in grapes, bananas and tamarinds. It is the principle acid found in wine, contributing important aspects to the taste, mouthfeel and aging potential of wine. Tartrate is derived from L-ascorbate (vitamin C) and the pathway has been deduced from radiotracer studies. Only one enzyme of the pathway has been identified so far and its cDNA was cloned from grapevine [PMID 16567629]. The NAD-dependent L-idonate 5-dehydrogenase catalyzes reversible conversion of L-idonate and 5-dehydro-D-gluconate. A deletion of the L-idonate 5-dehydrogenase gene was found in a non-tartrate-forming grape species that accumulates excess level of L-ascorbate [PMID 16567629]. It indicates a possible way to manipulate grapes for desired high vitamin C content. The subsequent reaction, C4/C5 cleavage of 5-keto-D-gluconate was indicated to involve an unknown hydrolase.

Reaction steps:
1. L-ascorbate + H2O <=> 2-keto-L-gulonate (RXN-12108)
   no enzyme is linked to this step in the database
2. 2-keto-L-gulonate + NADPH + H+ => L-idonate + NADP+ (EC 1.1.1; RXN0-7021)
   no enzyme is linked to this step in the database
3. L-idonate + NAD+ => 5-dehydro-D-gluconate + NADH + H+ (EC 1.1.1.366; RXN-12107)
   enzyme: L-idonate 5-dehydrogenase [Vitis vinifera], encoded by DQ124868
4. 5-dehydro-D-gluconate => L-threo-tetruronate + glycolaldehyde (RXN-12109)
   no enzyme is linked to this step in the database
5. L-threo-tetruronate => L-tartrate (RXN-12110)
   no enzyme is linked to this step in the database

Genes (1): DQ124868
